A KEGG ortholog group

This ortholog is Seadornavirus RNA-directed RNA polymerase VP1.
KEGG ortholog K26261
Symbol: S1
EC: 2.7.7.48
